TBXAS1 (Homo sapiens): relations recorded in Comparative Toxicogenomics Database
Gene-to-gene relations here were derived automatically, often by joining two papers through a shared chemical. They need not mean that one gene acts on the other.

TBXAS1 catalyses a step that follows the step catalysed by CES1 [PMID 21049984]; CES2 [PMID 21049984]; FADS1; PLA2G5 [PMID 9495842].
TBXAS1 catalyses a step that precedes the step catalysed by IL4 [PMID 23688403]; TNF [PMID 16784723].
TBXAS1 controls consumption of arachidonic acid.
TBXAS1 controls production of thromboxane B2.
TBXAS1 has its expression controlled by PPARA [PMID 19710929].
TBXAS1 is affected by 17beta-estradiol [PMID 19484750, 22217510, 31614463]; 2-palmitoylglycerol [PMID 37199045]; 4,4'-sulfonyldiphenol [PMID 31601247]; Aflatoxin B2 alpha [PMID 30157460]; CGP 52608 [PMID 28238834]; Nor-9-carboxy-delta9-THC [PMID 30521419]; Vanadium [PMID 19000753]; aflatoxin B1 [PMID 27153756, 30157460]; all-trans-retinoic acid [PMID 23724009, 33167477]; alpha phellandrene [PMID 25075043]; asbestos [PMID 22398240]; atrazine [PMID 22378314]; benzo[a]pyrene [PMID 27901495]; beta-naphthoflavone [PMID 32151702]; bisphenol A [PMID 29275510]; cadmium dichloride [PMID 23741332, 25596134]; calcitriol [PMID 21592394]; chloroacetaldehyde [PMID 25596134]; cidofovir anhydrous [PMID 25596134]; cisplatin [PMID 25596134, 27594783]; clodronic acid [PMID 25596134]; copper(II) sulfate [PMID 19549813]; cyclosporin A [PMID 25596134]; dioxygen [PMID 25596134, 26516004]; hydrogen peroxide [PMID 18951874].
TBXAS1 is affected by ifosfamide [PMID 25596134]; medroxyprogesterone acetate [PMID 20843944]; norethisterone acetate [PMID 22217510]; ozone [PMID 35430440]; pirinixic acid [PMID 19710929]; protein kinase inhibitor [PMID 28003376]; quinolone [PMID 1311763]; silicon dioxide [PMID 25895662]; sodium dichromate [PMID 17685462]; sulfasalazine [PMID 2572437]; testosterone [PMID 21592394]; theophylline [PMID 18951874]; urethane [PMID 28818685]; valproic acid [PMID 29154799].
TBXAS1 is in a complex with RORA.